Apolipoprotein B 100 metabolic heterogeneity in hypertriglyceridemia
Causes and Consequences of Hypertriglyceridemia. Chris J. Packard, et al. Front Endocrinol (Lausanne). 2020;11:252. PMC7239992, Figure 1

Apolipoprotein B 100 metabolic heterogeneity in hypertriglyceridemia. Elevation in plasma triglyceride is associated with an increased concentration of large VLDL-VLDL1(A). VLDL1 once secreted from the liver enters a delipidation cascade leading to the formation of smaller VLDL2, IDL, and LDL (main diagram). Kinetic investigations reveal metabolic heterogeneity within the delipidation pathway. As shown in (B) [taken from Björnson et al. ()], a tracer of deuterated leucine administered at time 0 h appears rapidly in VLDL1 and VLDL2. Decay curves in both fractions have an initial rapid phase reflecting lipolysis and a second, slower phase due to remnant removal. This metabolic heterogeneity (as depicted by the two circles in each lipoprotein class in the main diagram) is more evident as plasma triglyceride rises (B). For further detail see Packard and Shepherd (), Björnson et al. (), Shepherd and Packard (), and Packard et al. ().
